Glycerophospholipid metabolism in Anaplasma marginale (strain St. Maries)

Class: Membrane lipid metabolism

Member: Glycerol-3-phosphate dehydrogenase [NAD(P)+], gene gpsA (AM985), UniProt Q5PA02, EC 1.1.1.94
  dihydroxyacetone phosphate + NADH + H(+) => sn-glycerol 3-phosphate + NAD(+) [RHEA:11092]
  dihydroxyacetone phosphate + NADPH + H(+) => sn-glycerol 3-phosphate + NADP(+) [RHEA:11096]
  Location: Cytoplasm
  Function: Catalyzes the reduction of the glycolytic intermediate dihydroxyacetone phosphate (DHAP) to sn-glycerol 3-phosphate (G3P), the key precursor for phospholipid synthesis.
  Evidence for the pathway: by sequence model
